ADP-L-glycero-Beta-D-manno-heptose biosynthesis (PW002095)

Organism: Escherichia coli K-12 MG1655
Source: ECMDB

Proteins:
ADP-L-glycero-D-manno-heptose-6-epimerase (hldD, b3619, P67910); Bifunctional protein hldE (hldE, b3052, P76658); D,D-heptose 1,7-bisphosphate phosphatase (gmhB, b0200, P63228)

Metabolites:
ADP; ADP-D-Glycero-D-manno-heptose; ADP-L-glycero-beta-D-manno-heptose; Adenosine triphosphate; D-Glycero-D-manno-heptose 1,7-bisphosphate; D-Glycero-D-manno-heptose 7-phosphate; D-Sedoheptulose 7-phosphate; Hydrogen ion; Phosphate; Pyrophosphate; Water